Organism: Escherichia coli K-12
Assembly: Heterohexamer

Components:
1. zinc(2+) (CHEBI:29105), 2 copies
2. flhD (Flagellar transcriptional regulator FlhD, UniProt P0A8S9), 4 copies
3. flhC (Flagellar transcriptional regulator FlhC, UniProt P0ABY7), 2 copies

PDB structures: 2avu
Evidence: physical interaction evidence used in manual assertion (ECO:0000353); intact:EBI-21924584
References: PMID 7961507, PMID 14550943, PMID 16337229

Complex: FlhDC transcription factor complex
Complex Portal accession: CPX-2508
Also called: FlhDC complex

Trans-acting transcriptional activator that has been shown to bind to the flagellar regulon, which consists of at least 14 operons and more than 50 genes. Master regulator of flagellum biogenesis and swarming migration. Activates flagellum class II genes which encode the flagellar basal body, proteins of the export machinery, the flagellar sigma subunit fliA (P0AEM6), and its anti-sigma factor, flgM (P0AEM4).

Properties: Each flhC protomer binds an flhD2 dimer, altering the conformation of the dimer in the complex. Binding of the FlhDC complex to a cognate promoter bends the DNA by approximately 111 degrees. Molecular mass range of the complex was measured as 105-110 kDa.

Gene Ontology: positive regulation of bacterial-type flagellum assembly (GO:1902210); positive regulation of transcription, DNA-templated (GO:0045893); DNA binding (GO:0003677); transcription regulator complex (GO:0005667); DNA-binding transcription activator activity (GO:0001216)